Assimilatory Sulfate Reduction (MetaCyc pathway class)

ModelSEED biochemistry holds 8 reactions in this class.

Broader classes: Sulfur Compound Metabolism; Inorganic Nutrient Metabolism; Degradation/Utilization/Assimilation

Pathways whose reactions all fall in this class (4):
- assimilatory sulfate reduction I (5 reactions)
- assimilatory sulfate reduction II (3 reactions)
- assimilatory sulfate reduction III (3 reactions)
- sulfate activation for sulfonation (3 reactions)